# xanthine dehydrogenase large subunit
KEGG ortholog K13482
Symbol: xdhB
EC: 1.17.1.4

## Reactions catalysed
  Hypoxanthine + NAD+ + H2O <=> Xanthine + NADH + H+ (R01768)
  Xanthine + NAD+ + H2O <=> Urate + NADH + H+ (R02103)

## Pathways
  Purine metabolism (map00230)
  Metabolic pathways (map01100)
  Microbial metabolism in diverse environments (map01120)
  Nucleotide metabolism (map01232)

## Modules
  Purine degradation, xanthine => urea (M00546)
  Adenine ribonucleotide degradation, AMP => Urate (M00958)
  Guanine ribonucleotide degradation, GMP => Urate (M00959)

## Functional classification
  Enzymes > 1. Oxidoreductases > 1.17  Acting on CH or CH2 groups > 1.17.1  With NAD+ or NADP+ as acceptor > 1.17.1.4  xanthine dehydrogenase

## Genes in model organisms
  Pseudomonas aeruginosa PAO1: xdhB

## Cross-references
  COG: COG4631
  GO: 0004854

## References
  Leimkuhler S and Klipp W. Role of XDHC in Molybdenum cofactor insertion into xanthine dehydrogenase of Rhodobacter capsulatus. J Bacteriol 181:2745-51 (1999) doi:10.1128/JB.181.9.2745-2751.1999
